Regulator: Hair cells mechanotransduction channel
Type: complex
Organism: Homo sapiens
Identifier: SIGNOR-C290
Members: TMC2, TMC1, PIEZO1, PIEZO2

Targets:
1. Hair cells mechanotransduction channel (complex) up-regulates the quantity of calcium(2+) (small molecule) by relocalization. PMID 23217710